Regulated Proteolytic Processing of Human Beta-Amyloid Precursor Protein and the Resulting Cleavage Fragments.(A) Schematic diagram of human Beta-amyloid precursor protein (APP)
Molecular and Cellular Basis of Neurodegeneration in Alzheimer’s Disease. Sangyun Jeong. Mol Cells. 2017 Sep 30;40(9):613-620. PMC5638769, F1

The Regulated Proteolytic Processing of Human β-Amyloid Precursor Protein and the Resulting Cleavage Fragments.(A) Schematic diagram of human β-amyloid precursor protein (APP). The arrows represent the cleavage sites by α-, β-, and γ-secretases. GFLD, growth factor-like domain; CuBD, copper-binding domain; Ac, acidic domain; E2, APP extracellular carbohydrate domain; Aβ, amyloid β-peptide; N-APP, a cleaved N-terminal fragment of APP. (B) Human APP can be processed through either amyloidogenic or non-amyloidogenic pathways. In the amyloidogenic pathway (right), the proteolytic cleavage of the APP by β-secretase produces a large soluble ectodomain of APP (sAPPβ) and a membrane-associated C-terminal fragment (C99). The C99 is subsequently cleaved by γ-secretase, releasing an amyloid β-peptide (Aβ) and an APP intracellular domain (AICD). In a non-amyloidogenic pathway (left), α-secretase-mediated cleavage of the APP generates a soluble ectodomain of APP (sAPPα) and a membrane-tethered C-terminal fragment (C83). The subsequent cleavage of the C83 by γ-secretase gives rise to a P3 peptide and an AICD.
